Organism: Homo sapiens

Complexes listed under this subunit:
1. [this subunit] x2 [PDB; PDB:5zxd]

Subunit: ABCF1